Curated chemical-gene interactions, Comparative Toxicogenomics Database
Organism: Mus musculus

Effects on cell and tissue processes:
- the compound inhibits the reaction [Croton Oil results in increased endopeptidase activity], in Ear (PMID 19422381)
- the compound inhibits the reaction [Croton Oil results in increased leukocyte migration involved in inflammatory response], in Ear (PMID 19422381)

Compound: R-1,1,1-trifluoro-4-(5-fluoro-2,3-dihydrobenzofuran-7-yl)-4-methyl-2-(((2-methyl-5-quinolyl)amino)methyl)pentan-2-ol (MeSH C546413)
